Relations of Homo sapiens butyryl-CoA(4-) in HumanCyc, through Pathway Commons
The pairs below are inferred automatically from reactions and complexes. Any citations are for those, not for the pair itself.

butyryl-CoA(4-) is produced from (S)-ethylmalonyl-CoA(5-).
butyryl-CoA(4-) is used to produce 3-oxohexanoyl-CoA(4-); coenzyme A(4-) [PMID 2005, 4475632, 5810070, 11356164, 12133002, 18175080 and 1 more].
butyryl-CoA(4-) reacts with acetyl-CoA(4-).